acetylacetone-cleaving enzyme
EC 1.13.11.50
Class: Oxidoreductases > Acting on single donors with incorporation of molecular oxygen (oxygenases) > With incorporation of two atoms of oxygen
Systematic name: acetylacetone:oxygen oxidoreductase
Also called: Dke1; acetylacetone dioxygenase; diketone cleaving dioxygenase; diketone cleaving enzyme

[Reaction]
- pentane-2,4-dione + O2 = acetate + 2-oxopropanal

[Reactions in KEGG]
- Pentane-2,4-dione + Oxygen <=> Acetate + Methylglyoxal (R07183)

[Substrates]
- pentane-2,4-dione; O2

[Products]
- acetate; 2-oxopropanal

[Comment]
- An iron(II)-dependent enzyme. Forms the first step in the acetylacetone degradation pathway of Acinetobacter johnsonii. While acetylacetone is by far the best substrate, heptane-3,5-dione, octane-2,4-dione, 2-acetylcyclohexanone and ethyl acetoacetate can also act as substrates.

[Orthologs]
- acetylacetone-cleaving enzyme (dke1, K20148)

[History]
- EC 1.13.11.50 created 2003

[References]
- Straganz GD et al. Acetylacetone-cleaving enzyme Dke1: a novel C-C-bond-cleaving enzyme from Acinetobacter johnsonii. Biochem J 369:573-81 (2003) PMID:12379146
